EC 1.14.12.17: nitric oxide dioxygenase

Other names: NOD
Class: Oxidoreductases (EC 1.-.-.-) > Acting on paired donors, with incorporation or reduction of molecular oxygen. The oxygen incorporated need not be derived from O2 (EC 1.14.-.-) > With NADH or NADPH as one donor, and incorporation of two atoms of oxygen into one donor (EC 1.14.12.-)
Reaction catalysed:
- 2 nitric oxide + NADPH + 2 O2 = 2 nitrate + NADP(+) + H(+)
- 2 nitric oxide + NADH + 2 O2 = 2 nitrate + NAD(+) + H(+)
Rhea reactions: 2 nitric oxide + NADPH + 2 O2 = 2 nitrate + NADP(+) + H(+) (RHEA:19465); 2 nitric oxide + NADH + 2 O2 = 2 nitrate + NAD(+) + H(+) (RHEA:19469)
Comments:
- It has been proposed that FAD functions as the electron carrier from NADPH to the ferric heme cofactor.
Cofactors recorded on its proteins: FAD (47), heme b (47)

Swiss-Prot proteins (47 in 45 organisms):
- Bacillus anthracis: hmp (Q81T23)
- Bacillus cereus (strain ATCC 10987 / NRS 248): hmp (Q73B49)
- Bacillus cereus (strain ATCC 14579 / DSM 31 / CCUG 7414 / JCM 2152 / NBRC 15305 / NCIMB 9373 / NCTC 2599 / NRRL B-3711): hmp (Q81FW4)
- Bacillus subtilis (strain 168): hmp (P49852)
- Bacillus thuringiensis subsp. konkukian (strain 97-27): hmp (Q6HLA6)
- Bordetella bronchiseptica (strain ATCC BAA-588 / NCTC 13252 / RB50) (Alcaligenes bronchisepticus): hmp (Q7WHW5)
- Bordetella parapertussis (strain 12822 / ATCC BAA-587 / NCTC 13253): hmp (Q7TTP2)
- Bordetella pertussis (strain Tohama I / ATCC BAA-589 / NCTC 13251): hmp (Q7TTP0)
- Burkholderia sp. (strain TH2): hmp (Q8GAZ4)
- Candida albicans (strain SC5314 / ATCC MYA-2876) (Yeast): YHB1 (Q59MV9)
- Candida norvegensis (Yeast) (Candida mycoderma): Q03331
- Chromobacterium violaceum (strain ATCC 12472 / DSM 30191 / JCM 1249 / CCUG 213 / NBRC 12614 / NCIMB 9131 / NCTC 9757 / MK): hmp (Q7NSD8)
- Cupriavidus necator (strain ATCC 17699 / DSM 428 / KCTC 22496 / NCIMB 10442 / H16 / Stanier 337) (Ralstonia eutropha): hmp (P39662)
- Deinococcus radiodurans (strain ATCC 13939 / DSM 20539 / JCM 16871 / CCUG 27074 / LMG 4051 / NBRC 15346 / NCIMB 9279 / VKM B-1422 / R1): hmp (Q9RYR5)
- Dickeya dadantii (strain 3937) (Erwinia chrysanthemi (strain 3937)): hmp (Q47266)
- Dictyostelium discoideum (Social amoeba): fhbA (Q9UAG7), fhbB (Q54D73)
- Escherichia coli (strain K12): hmp (P24232)
- Escherichia coli O157:H7: hmp (Q7ABK6)
- Escherichia coli O6:H1 (strain CFT073 / ATCC 700928 / UPEC): hmp (Q8FF30)
- Giardia intestinalis (strain ATCC 50581 / GS clone H7) (Giardia lamblia): hmpA (C6LR75)
- Giardia intestinalis (strain ATCC 50803 / WB clone C6) (Giardia lamblia): hmpA (E2RTZ4)
- Giardia intestinalis (strain P15) (Giardia lamblia): hmpA-1 (E1F8Q4), hmpA-2 (E1F8H4)
- Halalkalibacterium halodurans (strain ATCC BAA-125 / DSM 18197 / FERM 7344 / JCM 9153 / C-125) (Bacillus halodurans): hmp (Q9RC40)
- Oceanobacillus iheyensis (strain DSM 14371 / CIP 107618 / JCM 11309 / KCTC 3954 / HTE831): hmp (Q8ETH0)
- Pectobacterium atrosepticum (strain SCRI 1043 / ATCC BAA-672) (Erwinia carotovora subsp. atroseptica): hmp (Q6D245)
- Photobacterium profundum (strain SS9): hmp (Q6LM37)
- Photorhabdus laumondii subsp. laumondii (strain DSM 15139 / CIP 105565 / TT01) (Photorhabdus luminescens subsp. laumondii): hmp (Q7N215)
- Pseudomonas aeruginosa (strain ATCC 15692 / DSM 22644 / CIP 104116 / JCM 14847 / LMG 12228 / 1C / PRS 101 / PAO1): hmp (Q9I0H4)
- Pseudomonas putida (strain ATCC 47054 / DSM 6125 / CFBP 8728 / NCIMB 11950 / KT2440): hmp (Q88PP0)
- Rhizobium meliloti (strain 1021) (Ensifer meliloti) (Sinorhizobium meliloti): hmp (Q7WUM8)
- Rhodopirellula baltica (strain DSM 10527 / NCIMB 13988 / SH1): hmp (Q7UIY1)
- Saccharomyces cerevisiae (strain ATCC 204508 / S288c) (Baker's yeast): YHB1 (P39676)
- Salmonella choleraesuis (strain SC-B67): hmp (Q57LF5)
- Salmonella paratyphi A (strain ATCC 9150 / SARB42): hmp (Q5PIH6)
- Salmonella typhi: hmp (Q8Z4M3)
- Salmonella typhimurium (strain LT2 / SGSC1412 / ATCC 700720): hmp (P26353)
- Schizosaccharomyces pombe (strain 972 / ATCC 24843) (Fission yeast): SPAC869.02c (Q9URY5)
- Shigella flexneri: hmp (Q7C0F9)
- Vibrio cholerae serotype O1 (strain ATCC 39315 / El Tor Inaba N16961): hmp (Q9KMY3)
- Vibrio parahaemolyticus serotype O3:K6 (strain RIMD 2210633): hmp (P40609)
- Vibrio vulnificus (strain CMCP6): hmp (Q8DCU2)
- Vibrio vulnificus (strain YJ016): hmp (Q7MH09)
- Xylella fastidiosa (strain 9a5c): hmp (Q9PH91)
- Xylella fastidiosa (strain Temecula1 / ATCC 700964): hmp (Q87F90)
- Yersinia pestis: hmp (Q8ZCR0)
